Galactitol
Rattus norvegicus, Comparative Toxicogenomics Database, MeSH D004376

Effects on cell and tissue processes:
- [ammonium 2,3,3,3-tetrafluoro-2-(heptafluoropropoxy)-propanoate affects carbohydrate metabolic process] which results in increased abundance of Galactitol, in Liver (PMID 38583503)
